MNXR197865: crotonobetainyl-CoA hydratase

Reaction: but-2-enoyl-CoA + H2O = 3-hydroxybutanoyl-CoA + 4 H(+)
Mass and charge balanced.
Compounds:
- but-2-enoyl-CoA (MNXM1363935; chebi:36926), C25H40N7O17P3S, charge 0, SMILES CC=CC(=O)SCCNC(=O)CCNC(=O)[C@H](O)C(C)(C)COP(=O)(O)OP(=O)(O)OC[C@H]1O[C@@H](N2C=NC3=C2N=CN=C3N)[C@H](O)[C@@H]1OP(=O)(O)O
- H2O (WATER; mnx:WATER), H2O, charge 0, SMILES [H]O[H]
- 3-hydroxybutanoyl-CoA (MNXM1364141; chebi:78611), C25H38N7O18P3S, charge -4, SMILES CC(O)CC(=O)SCCNC(=O)CCNC(=O)[C@H](O)C(C)(C)COP(=O)([O-])OP(=O)([O-])OC[C@H]1O[C@@H](N2C=NC3=C2N=CN=C3N)[C@H](O)[C@@H]1OP(=O)([O-])[O-]
- H(+) (MNXM1; mnx:PROTON), H, charge 1, SMILES [H+]
EC numbers: 4.2.1.149 (crotonobetainyl-CoA hydratase); 4.2.1.17 (enoyl-CoA hydratase); 4.2.1.59 (3-hydroxyacyl-[acyl-carrier-protein] dehydratase)

The same reaction in each source database:
- SABIO-RK 5195: H2O + Crotonoyl-CoA = 3-Hydroxybutanoyl-CoA
